Pathway: (R)-pantothenate biosynthesis
Organism: Rhodopseudomonas palustris (strain ATCC BAA-98 / CGA009)

Class: Cofactor biosynthesis

Sub-pathway: (R)-pantoate from 3-methyl-2-oxobutanoate
Step 1 of 2: 3-methyl-2-oxobutanoate hydroxymethyltransferase, gene panB (RPA3098), UniProt Q6N583, EC 2.1.2.11
  (6R)-5,10-methylene-5,6,7,8-tetrahydrofolate + 3-methyl-2-oxobutanoate + H2O = 2-dehydropantoate + (6S)-5,6,7,8-tetrahydrofolate [RHEA:11824]
  Cofactors: Mg(2+)
  Location: Cytoplasm
  Function: Catalyzes the reversible reaction in which hydroxymethyl group from 5,10-methylenetetrahydrofolate is transferred onto alpha-ketoisovalerate to form ketopantoate.
  Evidence for the pathway: by sequence model

Sub-pathway: (R)-pantothenate from (R)-pantoate and beta-alanine
Step 1 of 1: Pantothenate synthetase, gene panC (RPA3155), UniProt Q6N528, EC 6.3.2.1
  (R)-pantoate + beta-alanine + ATP = (R)-pantothenate + AMP + diphosphate + H(+) [RHEA:10912]
  Location: Cytoplasm
  Evidence for the pathway: by sequence model
